MNXR94773: 2-acyl-glycerophospho-glycerol acyltransferase (n-C14:1)

Reaction: diphosphate (MNXM11) + H(+) (MNXM1) + Phosphatidylglycerol (ditetradec-7-enoyl, n-C14:1) (MNXM2029) + AMP (MNXM728294) = (9E)-tetradecenoic acid (MNXM1364443) + 2-Acyl-sn-glycero-3-phosphoglycerol (n-C14:1) (MNXM3452) + ATP (MNXM3)
Mass and charge balanced.
Compounds:
- diphosphate (MNXM11; chebi:33019), HO7P2, charge -3, SMILES [H]OP(=O)([O-])OP(=O)([O-])[O-]
- H(+) (MNXM1; mnx:PROTON), H, charge 1, SMILES [H+]
- Phosphatidylglycerol (ditetradec-7-enoyl, n-C14:1) (MNXM2029; biggM:pg141), C34H62O10P, charge -1, SMILES CCCCCCC=CCCCCCC(=O)OCC(COP(=O)([O-])OCC(O)CO)OC(=O)CCCCCC=CCCCCCC
- AMP (MNXM728294; chebi:456215), C10H12N5O7P, charge -2, SMILES NC1=NC=NC2=C1N=CN2[C@@H]1O[C@H](COP(=O)([O-])[O-])[C@@H](O)[C@H]1O
- (9E)-tetradecenoic acid (MNXM1364443; chebi:131381), C14H26O2, charge 0, SMILES CCCC/C=C/CCCCCCCC(=O)O
- 2-Acyl-sn-glycero-3-phosphoglycerol (n-C14:1) (MNXM3452; biggM:2agpg141), C20H38O9P, charge -1, SMILES CCCCCCC=CCCCCCC(=O)OCC(O)COP(=O)([O-])OCC(O)CO
- ATP (MNXM3; chebi:30616), C10H12N5O13P3, charge -4, SMILES NC1=NC=NC2=C1N=CN2[C@@H]1O[C@H](COP(=O)([O-])OP(=O)([O-])OP(=O)([O-])[O-])[C@@H](O)[C@H]1O

The same reaction in each source database:
- BiGG 2AGPGAT141 (2-acyl-glycerophospho-glycerol acyltransferase (n-C14:1)): AMP C10H12N5O7P + Phosphatidylglycerol (ditetradec-7-enoyl, n-C14:1) + Diphosphate = 2-Acyl-sn-glycero-3-phosphoglycerol (n-C14:1) + ATP C10H12N5O13P3 + Tetradecenoate (n-C14:1)
